Possible Homo sapiens genes, matched automatically to the figure's text: TRAF3, FADD, IRF3, IRF7
Possible Mus musculus genes, matched automatically to the figure's text: tm, Traf3, Fadd, Tbk1, Irf3, Irf7

Caption: RLR signaling pathway. During viral infection, PAMPs in the cytoplasm are recognized by RIG-I and MDA5 leading to their activation. RIG-I and MDA5 interact with IPS-1 adaptor protein located on the mitochondria via its CARD domain. This interaction results in downstream activation of TRAF3, followed by the K63 polyubiquitination (Ub) of TBK1 and IKKi/IKKε, which phosphorylates IRF3 and IRF7, leading to the production of type I IFNs. IPS-1 also activates NF-κB via FADD and RIP1 dependent pathways. FADD and RIP1 form a complex followed by the recruitment of IKKα and IKKβ. This transcription factor complex mediates the translocation of NF-κB (p65/p50) into the nucleus, which initiates the production of inflammatory cytokine. ‘P’ indicates phosphorylation.
Paper: Innate Immune Sensing of Viruses and Its Consequences for the Central Nervous System. Hina Singh, et al. Viruses. 2021 Feb;13(2):170. PMC7912342, F4
Pathway figure: RLR signaling pathway
